A pathway in Equus caballus.

Interactions:
- Xenobiotic substrate -> Substrate-O-R (promoted by Flavin monooxygenase, CYP450)
- Xenobiotic substrate -> Substrate-SH:Substrate-NH2:Substrate-OH complex (promoted by CYP450)
- Substrate-O-R -> Substrate=O (promoted by Aldo-keto reductase)
- Substrate=O -> Substrate-SG (promoted by Glutathione transferase)
- Substrate-SH:Substrate-NH2:Substrate-OH complex -> Substrate-Aa (promoted by Amino acid acyltransferase)
- Substrate-SH:Substrate-NH2:Substrate-OH complex -> Substrate-SO3H (promoted by Sulfotransferase)
- Substrate-SH:Substrate-NH2:Substrate-OH complex -> Substrate-Ac (promoted by N-acetyltransferase)
- Substrate-SH:Substrate-NH2:Substrate-OH complex -> Substrate-Gl (promoted by Glucuronosyltransferase)
- Substrate-SH:Substrate-NH2:Substrate-OH complex -> Substrate-CH3 (promoted by Methyltransferase)

Also drawn, without a connecting line: XP_001491545.2 (NAA30):2xXP_001487907.1 (LOC100049837):NAT6:XP_001498955.2 (NAT14):XP_001489957.2 (NAA20):NAT10:XP_001492728.1 (NAT9):XP_001488543.2 (ASPNAT):XP_001501166.1 (NAA50):XP_001489266.1 (NAA40):NAT8 complex; CYP4B1:XP_001498224.1 (CYP39A1):XP_001492328.1 (CYP27A1):CYP2D6:XP_001503107.2 (HADH):CYP4F3:XP_001493525.2 (CYP4X1):CYP2A7:XP_001914769.1 (CYP4F22):CYP2B6:CYP2C19:XP_001488979.2 (CYP24A1):CYP4F12:XP_001488205.2 (CYP27C1):CYP2A6:CYP46A1:CYP2C9:XP_001490382.2:CYP11B1:CYP2C18:CYP4F11:XP_001493936.1 (CYP1A2):XP_001499815.2 (CYP1B1):XP_001918021.1 (CYP20A1):CYP2S1:CP19A_HORSE (CYP19A1):CYP21A2:CYP26C1:Q2LE11_HORSE (CYP27B1):XP_001488867.2 (CYP26B1):CYP2W1:CYP3A7:XP_001496962.1 (CYP7A1):CYP4F2:XP_001498220.1 (CYP2F1):XP_001501478.2 (CYP8B1):A8WCD7_HORSE (CYP1A1):CYP11B2:CYP4Z1:XP_001915852.1 (CYP7B1):CP11A_HORSE (CYP11A1):CYP2C8:XP_001918061.1 (CYP2R1):CYP4F8:CYP3A4:XP_001502548.1 (CYP26A1):A8WDL7_HORSE (CYP2E1):CP17A_HORSE (CYP17A1):CYP3A43:CYP3A5:XP_001497396.2 (CYP2J2):CYP2A13:XP_001491520.1 (CYP51A1) complex; XP_001916131.1:GPX2:Q9N2C4_HORSE:GPX4:Q4TUB6_HORSE (GPX5) complex; XP_001496075.2 (FMO5):XP_001496001.1:XP_001492270.2 (FMO2):XP_001492219.1:XP_001496254.1 (FMO4) complex; XP_001504745.1:XP_001504071.1 (BAAT):GLYATL1:GLYATL2 complex; UGT1A5:UGT1A4:UGT1A7:UGT1A10:UGT2B4:UGT1A9:UGT1A1:UGT2B7:UGT2A2:UGT2B15:UGT2B11:UGT2A1:UGT2A3:UGT1A6:UGT2B28:UGT2B17:UGT1A8 (LOC100065342):UGT1A3 complex; TPMT_HORSE:XP_001490376.2 (HNMT):XP_001500553.1 (INMT):NNMT:COMT complex; XP_001489035.1 (EPHX1):XP_001492725.1 (EPHX2) complex; GSTA5:XP_001503157.1 (GSTA4):GSTT2:MGST2:GSTA1:XP_001918060.1:XP_001499427.2 (GSTO1):XP_001489453.1:GSTM2:XP_001493411.1 (GSTZ1):XP_001489979.1 (GSTK1):GSTM5:XP_001503655.1 (GSTCD):GSTM1:GSTA3:XP_001501941.1 (MGST1):GSTA2:GSTP1:XP_001493558.1 (MGST3):XP_001499416.2:XP_001495454.2 (GSTM3):GSTT2B complex; AKR7A2:AKR1C2:XP_001500782.1 (AKR1B1):XP_001917301.1 (AKR7A3):XP_001495936.1:AKR1C3:AKR1C4:AKR1C1:XP_001490613.2 (KCNAB1):XP_001504849.2 (KCNAB3):KCNAB2:AKR1B10:XP_001497124.1 (AKR1D1) complex; XP_001503353.1 (NDST4):XP_001493215.1 (SULT1C4):XP_001503966.1 (NDST2):XP_001503334.1 (NDST3):XP_001915539.1 (HS6ST1):XP_001501008.1 (HS3ST1):HS3ST3A1:CHST7:CHST1:XP_001503816.1 (CHST3):SULT1B1:SULT1C4:XP_001500863.2 (HS3ST2):SULT1E1:SULT2A1:HS6ST2:XP_001498449.2 (CHST11):CHST9:XP_001493338.1 (SULT1C3):XP_001505104.1 (GAL3ST4):CHST2:XP_001494941.2 (GAL3ST1):XP_001504142.1 (HS3ST5):XP_001495217.1 (GAL3ST3):XP_001494608.1 (HS2ST1):XP_001487968.2:XP_001916527.1 (HS6ST3):XP_001503761.1 (NDST1):CHST13:XP_001489868.1 (CHST10):XP_001501402.2 (SULT1C2):4xXP_001502088.1 (SLX1A):HS3ST4:HS3ST3B1:SULT2B1:2xXP_001498871.1 (CHST6):CHST14:XP_001499929.2 (SULT6B1):XP_001915244.1 (HS3ST6):XP_001498064.1:XP_001497881.2 (GAL3ST2):XP_001489097.1 (CHST8):XP_001492298.2 complex; XP_001499231.2 (GSS); XP_001494003.2 (GSR)

Genes and proteins (132): NDST4, GSTA4, AKR7A2, NAA30, LOC100049837, SULT1C4, CYP39A1, CYP27A1, NDST2, HADH, FMO5, NDST3, HS6ST1, CYP4X1, HS3ST1, MGST2, HS3ST3A1, CYP4F22, XP_001916131.1, CHST7, TPMT, XP_001504745.1, HNMT, BAAT, XP_001496001.1, CYP2B6, CHST1, GSTA1, CYP24A1, CHST3, SULT1B1, CYP27C1, CYP46A1, XP_001490382.2, XP_001918060.1, GPX2, CYP11B1, CYP1A2, AKR1B1, HS3ST2, NAT14, Q9N2C4_HORSE, CYP1B1, GSTO1, CYP20A1, CYP2S1, CYP19A1, AKR7A3, CYP26C1, SULT2A1, HS6ST2, CYP27B1, CYP26B1, XP_001489453.1, XP_001495936.1, FMO2, NAA20, INMT, NNMT, CYP2W1, NAT10, CHST11, CHST9, SULT1C3, GAL3ST4, CYP7A1, GSTZ1, CHST2, CYP2F1, GAL3ST1, HS3ST5, GSTK1, GAL3ST3, HS2ST1, CYP8B1, CYP1A1, GSR, XP_001487968.2, HS6ST3, CYP11B2, NDST1, AKR1C1, KCNAB1, GSTCD, CHST13, CYP7B1, CYP11A1, UGT2A3, CHST10, SULT1C2, EPHX1, NAT9, ASPNAT, SLX1A, NAA50, HS3ST4, GPX4, CYP2R1, HS3ST3B1, SULT2B1, GSS, GPX5, EPHX2, CHST6, CYP3A4, KCNAB3, XP_001492219.1, GSTA3, KCNAB2, NAA40, FMO4, CYP26A1, CYP2E1, CHST14, SULT6B1, HS3ST6, CYP17A1, XP_001498064.1, MGST1, LOC100065342, GSTP1, COMT, CYP2J2, MGST3, AKR1D1, XP_001499416.2, GSTM3, GAL3ST2, CHST8, CYP2A13, CYP51A1, XP_001492298.2

Metabolites: Substrate-SH, Substrate-NH2, Substrate=O, Substrate-Aa, Substrate-CH3, Substrate-O-R, Substrate-Ac, Substrate-OH, Substrate-Gl, Substrate-SO3H, Substrate-SG, Xenobiotic substrate

This is the pathway: Metapathway biotransformation
Organism: Equus caballus. WikiPathways WP1212.
This pathway was inferred from Homo sapiens pathway WP702(r29945)] with a 57% conversion rate.
Classified as: classic metabolic pathway

Biotransformation is the chemical modification (or modifications) made by an organism on a chemical compound. If this modification ends in mineral compounds like CO₂, NH4+, or H₂O, the biotransformation is called mineralisation.

Diagram labels: Cytochrome P450; Flavin monooxygenases; N-acetyltransferases; Amino acid acyl transferases; Epoxide hydrolases; Sulfotransferases; Glucuronosyltransferases; Glutathione transferases; Aldo-keto reductases; Glutathione peroxidases; Methyltransferases; Glutathione reductase; Glutathione synthetase; Oxidation; Glutathione conjugation; Electrophiles; Amino acid conjugation; Sulfation; Nucleophiles; Acetylation; Reduction Hydrolysis; Glucuronidation; Methylation